POLL (DNA polymerase lambda)
Homo sapiens, PhosphoSitePlus regulatory sites

Protein type: DNA repair, damage; EC 2.7.7.7; Lyase; Transferase
UniProt: Q9UGP5

Modified sites with a known effect (3):
- K27 phosphorylation: ASSKVLAkIPRREEG | function: intracellular localization | process: DNA repair, induced | note: SUMOylation of PolL in response to DNA damage | PMID 32224012
- T204 phosphorylation: EASDGEEtQVSAADL | function: molecular association, regulation | process: DNA repair, induced | protein binding: Ku80 (induced) | PMID 28109743
- T553 phosphorylation: GPGRVLPtPTEKDVF | domain DNA_pol_B_thumb | function: protein stabilization; ubiquitination | note: prevents POLL ubiquitination | PMID 18688254
